MNXR161706: Phospholipid: diacylglycerol acyltransferase (14:0/20:5(5Z,8Z,11Z,14Z,17Z)/14:0)

Reaction: 1,2-Diacyl-sn-glycerol(14:0/20:5(5Z,8Z,11Z,14Z,17Z)) + Phosphatidylethanolamine(18:2(9Z,12Z)/14:0) = 1-18:2(9Z,12Z)-2-lysophosphatidylethanolamine + Triacylglycerol (14:0/20:5(5Z,8Z,11Z,14Z,17Z)/14:0)
Not balanced or not checked.

The same reaction in each source database:
- BiGG PLDAGAT_MYRS_EPA_MYRS_PE_16_c (Phospholipid: diacylglycerol acyltransferase (14:0/20:5(5Z,8Z,11Z,14Z,17Z)/14:0)): 1-18:2(9Z,12Z)-2-lysophosphatidylethanolamine + Triacylglycerol (14:0/20:5(5Z,8Z,11Z,14Z,17Z)/14:0) = 1,2-Diacyl-sn-glycerol(14:0/20:5(5Z,8Z,11Z,14Z,17Z)) + Phosphatidylethanolamine(18:2(9Z,12Z)/14:0)
